Organism: Homo sapiens

Regulation collected from pathway and interaction resources:
- E2F4 (Transcription factor E2F4) regulates transcription of [this gene product] [HTRIdb; PMID 17531812]
- FOXP3 (Forkhead box protein P3) regulates transcription of [this gene product] [HTRIdb; PMID 20554955]

Intercellular roles and location: intracellular, plasma membrane, transmembrane

Target: STEAP1
Identifier: Q9UHE8
Protein name: STEAP1 protein